Reaction catalysed:
- galactitol 1-phosphate + NAD(+) = keto-D-tagatose 6-phosphate + NADH + H(+)
Rhea reactions: galactitol 1-phosphate + NAD(+) = keto-D-tagatose 6-phosphate + NADH + H(+) (RHEA:28106)
Cofactors recorded on its proteins: Zn(2+) (2)

Swiss-Prot proteins (2 in 2 organisms):
- Escherichia coli (strain K12): gatD (P0A9S3)
- Escherichia coli O157:H7: gatD (P0A9S4)

This is EC 1.1.1.251, galactitol-1-phosphate 5-dehydrogenase.
Class: Oxidoreductases (EC 1.-.-.-) > Acting on the CH-OH group of donors (EC 1.1.-.-) > With NAD(+) or NADP(+) as acceptor (EC 1.1.1.-)
Comments:
- The enzyme from the bacterium Escherichia coli is involved in a galactitol degradation pathway.
